Rpl10: innate immunity interactions
Curated in InnateDB. Organism: Mus musculus.

Eed interacts with Rpl10 (physical association). coimmunoprecipitation, stem cell, embryo, PMID 24457600; affinity chromatography technology, PMID 24457600